TP53 Regulates Transcription of Genes Involved in G1 Cell Cycle Arrest

Organism: Homo sapiens
Source: Reactome R-HSA-6804116

The most prominent TP53 target involved in G1 arrest is the inhibitor of cyclin-dependent kinases CDKN1A (p21). CDKN1A is one of the earliest genes induced by TP53 (El-Deiry et al. 1993). CDKN1A binds and inactivates CDK2 in complex with cyclin A (CCNA) or E (CCNE), thus preventing G1/S transition (Harper et al. 1993). Considering its impact on the cell cycle outcome, CDKN1A expression levels are tightly regulated. For instance, under prolonged stress, TP53 can induce the transcription of an RNA binding protein PCBP4, which can bind and destabilize CDKN1A mRNA, thus alleviating G1 arrest and directing the affected cell towards G2 arrest and, possibly, apoptosis (Zhu and Chen 2000, Scoumanne et al. 2011). Expression of E2F7 is directly induced by TP53. E2F7 contributes to G1 cell cycle arrest by repressing transcription of E2F1, a transcription factor that promotes expression of many genes needed for G1/S transition (Aksoy et al. 2012, Carvajal et al. 2012). ARID3A is a direct transcriptional target of TP53 (Ma et al. 2003) that may promote G1 arrest by cooperating with TP53 in induction of CDKN1A transcription (Lestari et al. 2012). However, ARID3A may also promote G1/S transition by stimulating transcriptional activity of E2F1 (Suzuki et al. 1998, Peeper et al. 2002).
TP53 has co-factors that are key determinants of transcriptional selectivity within the p53 network. For instance, the zinc finger transcription factor ZNF385A (HZF) is a direct transcriptional target of TP53 that can form a complex with TP53 and facilitate TP53-mediated induction of CDKN1A, strongly favouring cell cycle arrest over apoptosis (Das et al. 2007).
PMID: 12692263, 20817677, 22802528, 10891498, 17719541, 22802529, 11812999, 8242751, 8242752, 22172947, 9780002

Parent pathway: TP53 Regulates Transcription of Cell Cycle Genes

Steps in order:

1. TP53 in complex with ZNF385A binds the CDKN1A promoter
p21 gene (CDKN1A) + p-S15,S20-TP53 Tetramer:ZNF385A -> p-S15,S20-TP53 Tetramer:ZNF385A:CDKN1A Gene
Takes place in: nucleoplasm
TP53 (p53) binds at least two p53 response elements in the promoter of the CDKN1A (p21, WAF1) gene (El-Deiry et al. 1993, Espinosa et al. 2003). Formation of the complex of TP53 and ZNF385A (HZF) facilitates binding of TP53 to the CDKN1A promoter (Das et al. 2007).
Where:
  p-S15,S20-TP53 Tetramer:ZNF385A = complex of p-S15,S20-TP53 Tetramer, ZNF385A
  p-S15,S20-TP53 Tetramer = complex of 4 p-S15,S20-TP53
  p-S15,S20-TP53: with O-phospho-L-serine at 20, O-phospho-L-serine at 15
  p-S15,S20-TP53 Tetramer:ZNF385A:CDKN1A Gene = complex of p21 gene (CDKN1A), p-S15,S20-TP53 Tetramer:ZNF385A
PMID: 14580351, 17719541, 8242752
Follows, from another pathway: TP53 binds ZNF385A (in Transcriptional activation of cell cycle inhibitor p21)
Followed by: step 2

2. TP53 stimulates CDKN1A (p21) transcription
p21 gene (CDKN1A) [nucleoplasm] -> p21 mRNA (CDKN1A) [cytosol]
Activators (+): p-S15,S20-TP53 Tetramer:ZNF385A:CDKN1A Gene [nucleoplasm] (active unit: p-S15,S20-TP53 Tetramer:ZNF385A)
Binding of TP53 (p53) to its response elements in the promoter of the CDKN1A (p21) gene stimulates CDKN1A transcription (El-Deiry et al. 1993). Binding of ZNF385A (HZF) to the DNA binding domain of TP53 facilitates CDKN1A induction and the consequent cell cycle arrest (Das et al. 2007).
PMID: 17719541, 8242752
Followed by: step 5, step 6
Leads on, in another pathway, to: GTSE1 binds CDKN1A (in The role of GTSE1 in G2/M progression after G2 checkpoint)

3. TP53 binds the PCBP4 gene
PCBP4 Gene + p-S15,S20-TP53 Tetramer -> p-S15,S20-TP53 Tetramer:PCBP4 Gene
Takes place in: nucleoplasm
TP53 (p53) binds two p53 response elements in the promoter of the PCBP4 (MCG10) gene (Zhu and Chen 2000).
Where:
  p-S15,S20-TP53 Tetramer:PCBP4 Gene = complex of PCBP4 Gene, p-S15,S20-TP53 Tetramer
PMID: 10891498
Follows, from another pathway: CHEK2 phosphorylates TP53 (in Stabilization of p53); CHEK1 phosphorylates TP53 (in G2/M DNA damage checkpoint); PLK3 phosphorylates TP53 (in Regulation of TP53 Activity through Phosphorylation)
Followed by: step 4

4. TP53 stimulates PCBP4 expression
PCBP4 Gene [nucleoplasm] -> PCBP4 [cytosol]
Activators (+): p-S15,S20-TP53 Tetramer:PCBP4 Gene [nucleoplasm] (active unit: p-S15,S20-TP53 Tetramer)
Binding of TP53 (p53) to two p53 response elements in the promoter of the PCBP4 (MCG10) gene stimulates PCBP4 transcription. PCBP4 has three K homology (KH) domains involved in RNA binding that can interact with a poly(C) sequence. PCBP4 binding destabilizes its targets, including CDKN1A (p21), thus favouring p53-dependent apoptosis over cell cycle arrest (Zhu and Chen 2000).
PMID: 10891498
Followed by: step 5

5. PCBP4 binds the CDKN1A mRNA
PCBP4 + p21 mRNA (CDKN1A) -> PCBP4:CDKN1A mRNA
Takes place in: cytosol
PCBP4 binds the 3'-UTR of the CDKN1A (p21) mRNA and reduces its stability (Scoumanne et al. 2011).
Where:
  PCBP4:CDKN1A mRNA = complex of PCBP4, p21 mRNA (CDKN1A)
PMID: 20817677
Follows, from another pathway: CDKN1A gene transcription is stimulated by FOXO1,FOXO3,FOXO4 (in FOXO-mediated transcription of cell cycle genes)
Followed by: step 6

6. PCBP4 modulates CDKN1A translation
p21 mRNA (CDKN1A) [cytosol] -> CDKN1A [nucleoplasm]
Inhibited by: PCBP4:CDKN1A mRNA [cytosol] (active unit: PCBP4)
PCBP4 binding to the 3'-UTR of the CDKN1A (p21) mRNA reduces half-life of the CDKN1A mRNA and the amount of CDKN1A protein. Upon DNA damage, TP53-mediated induction of CDKN1A is rapid, while the induction of PCBP4 is more gradual. It is hypothesized that, under prolonged stress, PCBP4-mediated down-regulation of CDKN1A may switch from G1 cell cycle arrest to G2 arrest, which may precede apoptosis (Scoumanne et al. 2011).
PMID: 20817677
Followed by: step 7, step 8

7. Inactivation of Cyclin E:Cdk2 complexes by p27/p21
p21,p27 + Cyclin E:Cdk2 complexes -> Cyclin E:CDK2:p21,p27
Takes place in: nucleoplasm
Enzyme or catalyst: p21,p27, cyclin-dependent protein serine/threonine kinase inhibitor activity
During G1, the activity of cyclin-dependent kinases (CDKs) is controlled by the CDK inhibitors (CKIs) CDKN1A (p21) and CDKN1B (p27), thereby preventing premature entry into S phase (see Guardavaccaro and Pagano, 2006). The efficient recognition and ubiquitination of p27 by the SCF (Skp2) complex requires the formation of a trimeric complex containing p27 and cyclin E/A:Cdk2.
Where:
  p21,p27 = any of CDKN1A, CDKN1B
  Cyclin E:Cdk2 complexes = complex of Cdk2, Cyclin E
  Cyclin E = any of CCNE2, CCNE1
  Cyclin E:CDK2:p21,p27 = complex of p21,p27, Cyclin E:Cdk2 complexes
PMID: 16262255, 10323868, 16600864, 8242751
Follows, from another pathway: Translocation of Cyclin E:Cdk2 complex to the nucleus (in Cyclin E associated events during G1/S transition); Translocation of p21 to the nucleus (in Cyclin E associated events during G1/S transition); Translocation of p27 to the nucleoplasm (in Cyclin E associated events during G1/S transition); Dephosphorylation of Cyclin E:Cdk2 complexes by Cdc25A (in Cyclin E associated events during G1/S transition); Transcriptional activation of CDKN1A by TP53 is inhibited by EP400 (in DNA Damage/Telomere Stress Induced Senescence)
Leads on, in another pathway, to: Cyclin E/A:Cdk2-mediated phosphorylation of p27/p21 (in SCF(Skp2)-mediated degradation of p27/p21)

8. Inactivation of Cyclin A:Cdk2 complexes by p27/p21
p21,p27 + CCNA:CDK2 -> Cyclin A:Cdk2:p21/p27 complex
Takes place in: nucleoplasm
Enzyme or catalyst: p21,p27, cyclin-dependent protein serine/threonine kinase inhibitor activity
During G1, the activity of cyclin-dependent kinases (CDKs) is controlled by the CDK inhibitors (CKIs) CDKN1A (p21) and CDKN1B (p27), thereby preventing premature entry into S phase (Guardavaccaro and Pagano, 2006).
Where:
  CCNA:CDK2 = complex of Cdk2, CCNA
  CCNA = any of CCNA1, CCNA2
  Cyclin A:Cdk2:p21/p27 complex = complex of p21,p27, CCNA:CDK2
PMID: 10323868, 8242751, 7624798
Follows, from another pathway: Translocation of p21 to the nucleus (in Cyclin E associated events during G1/S transition); Translocation of p27 to the nucleoplasm (in Cyclin E associated events during G1/S transition); Translocation of Cyclin A:Cdk2 complexes to the nucleus (in Cyclin A:Cdk2-associated events at S phase entry); Transcriptional activation of CDKN1A by TP53 is inhibited by EP400 (in DNA Damage/Telomere Stress Induced Senescence)
Leads on, in another pathway, to: Cyclin E/A:Cdk2-mediated phosphorylation of p27/p21 (in SCF(Skp2)-mediated degradation of p27/p21); CDKN1A (p21) prevents association of Cyclin A:Cdk2 with Cdh1 (in Senescence-Associated Secretory Phenotype (SASP)); Cyclin A:Cdk2 mediated phosphorylation of p27/p21 (in Cyclin A:Cdk2-associated events at S phase entry)

9. TP53 binds the E2F7 gene
p-S15,S20-TP53 Tetramer + E2F7 Gene -> p-S15,S20-TP53 Tetramer:E2F7 Gene
Takes place in: nucleoplasm
TP53 (p53) binds the p53 response element in the promoter of the E2F7 gene (Carvajal et al. 2012, Aksoy et al. 2012).
Where:
  p-S15,S20-TP53 Tetramer:E2F7 Gene = complex of p-S15,S20-TP53 Tetramer, E2F7 Gene
PMID: 22802528, 22802529
Follows, from another pathway: CHEK2 phosphorylates TP53 (in Stabilization of p53); CHEK1 phosphorylates TP53 (in G2/M DNA damage checkpoint); PLK3 phosphorylates TP53 (in Regulation of TP53 Activity through Phosphorylation)
Followed by: step 10

10. TP53 stimulates E2F7 expression
E2F7 Gene -> E2F7
Takes place in: nucleoplasm
Activators (+): p-S15,S20-TP53 Tetramer:E2F7 Gene (active unit: p-S15,S20-TP53 Tetramer)
Binding of TP53 (p53) to the p53 response element in the promoter of the E2F7 gene stimulates E2F7 transcription (Carvajal et al. 2012, Aksoy et al. 2012).
PMID: 22802528, 22802529
Followed by: step 11, step 12

11. E2F7 binds E2F8
E2F8 + E2F7 -> E2F7:E2F8
Takes place in: nucleoplasm
E2F7 forms heterodimers with E2F8 (Li et al. 2008, Zalmas et al. 2008).
Where:
  E2F7:E2F8 = complex of E2F8, E2F7
PMID: 18194653, 18202719
Followed by: step 14

12. E2F7 forms homodimers
2 E2F7 -> 2xE2F7
Takes place in: nucleoplasm
E2F7 forms homodimers (Di Stefano et al. 2003, Logan et al. 2004). While E2F7 also forms heterodimers with E2F8, co-immunoprecipitation experiments suggest that E2F7 has higher affinity for itself than for E2F8 (Li et al. 2008)
Where:
  2xE2F7 = complex of 2 E2F7
PMID: 18194653, 15133492, 14633988
Followed by: step 14

13. E2F8 forms homodimers
2 E2F8 -> 2xE2F8
Takes place in: nucleoplasm
E2F8 forms homodimers (Maiti et al. 2005, Li et al. 2008). E2F8 also forms heterodimers with E2F7 and co-immunoprecipitation experiments suggest that E2F8 has higher affinity for E2F7 than for itself (Zalmas et al. 2008, Li et al. 2008).
Where:
  2xE2F8 = complex of 2 E2F8
PMID: 18194653, 15722552, 18202719
Followed by: step 14

14. E2F7 and E2F8 homo- and heterodimers bind the E2F1 gene promoter
E2F1 gene + E2F7,E2F8 dimers -> E2F7,E2F8 dimers:E2F1 Gene
Takes place in: nucleoplasm
E2F7 binds to E2F sites in the promoter of the E2F1 gene to inhibit its expression (Di Stefano et al. 2003, Carvajal et al. 2012, Aksoy et al. 2012). Besides E2F7 homodimers, heterodimers of E2F7 and E2F8, as well as E2F8 homodimers, can also bind to the promoter of the E2F1 gene to inhibit its transcription (Li et al. 2008, Zalmas et al. 2008).
Where:
  E2F7,E2F8 dimers = any of 2xE2F7, E2F7:E2F8, 2xE2F8
  E2F7,E2F8 dimers:E2F1 Gene = complex of E2F1 gene, E2F7,E2F8 dimers
PMID: 18194653, 22802528, 14633988, 22802529, 18202719
Followed by: step 15

15. E2F7 and E2F8 homo- and heterodimers inhibit E2F1 expression
E2F1 gene -> E2F1
Takes place in: nucleoplasm
Inhibited by: E2F7,E2F8 dimers:E2F1 Gene (active unit: E2F7,E2F8 dimers)
Upon binding to E2F elements in the promoter of the E2F1 gene, E2F7 represses transcription of E2F1 (Di Stefano et al. 2003, Li et al. 2008, Zalmas et al. 2008, Carvajal et al. 2012). E2F1 transcription is also directly repressed by E2F8. E2F7 and E2F8 bind to the E2F1 gene promoter as homo- or heterodimers (Li et al. 2008, Zalmas et al. 2008). E2F7- and E2F8-mediated repression of E2F1 transcription is an important step in the DNA damage induced cell cycle arrest (Zalmas et al. 2008). E2F8-mediated repression of the E2F1 gene is involved in the polyploidization of hepatocytes during liver development (Pandit et al. 2012). Loss of E2F7 and E2F8 triggers apoptosis via induction of E2F1 in response to stress (Li et al. 2008, Thurlings et al. 2016).
PMID: 18194653, 23064264, 27452520, 22802528, 14633988, 18202719

16. TP53 binds the ARID3A gene
ARID3A Gene + p-S15,S20-TP53 Tetramer -> p-S15,S20-TP53 Tetramer:ARID3A Gene
Takes place in: nucleoplasm
TP53 (p53) binds the p53 response element located in the second intron of the ARID3A gene (Ma et al. 2003).
Where:
  p-S15,S20-TP53 Tetramer:ARID3A Gene = complex of ARID3A Gene, p-S15,S20-TP53 Tetramer
PMID: 12692263
Follows, from another pathway: CHEK2 phosphorylates TP53 (in Stabilization of p53); CHEK1 phosphorylates TP53 (in G2/M DNA damage checkpoint); PLK3 phosphorylates TP53 (in Regulation of TP53 Activity through Phosphorylation)
Followed by: step 17

17. TP53 stimulates ARID3A gene expression
ARID3A Gene -> ARID3A
Takes place in: nucleoplasm
Activators (+): p-S15,S20-TP53 Tetramer:ARID3A Gene (active unit: p-S15,S20-TP53 Tetramer)
TP53 (p53) stimulates transcription of the ARID3A gene upon binding to the p53 response element in the second intron of the ARID3A gene (Ma et al. 2003). ARID3A is implicated as both a positive and a negative cell cycle regulator. It interacts with E2F1 and stimulates E2F1 transcriptional activity (Suzuki et al. 1998, Peeper et al. 2002). It may also cooperate with TP53 in the activation of CDKN1A (p21) transcription (Lestari et al. 2012).
PMID: 12692263, 11812999, 22172947, 9780002

Members (14): ARID3A, CCNA1, CCNA2, CCNE1, CCNE2, CDK2, CDKN1A, CDKN1B, E2F1, E2F7, E2F8, PCBP4, TP53, ZNF385A